MNXR137779: alpha 1,3-glucosyltransferase

Reaction: UDP + Pseudomonas aeruginosa LPS core precursor 3+KDO2-lipidA = UDP-alpha-D-galactose + Pseudomonas aeruginosa LPS core precursor 2+KDO2-lipidA
Not balanced or not checked.
Compounds:
- UDP (MNXM1102128; chebi:58223), C9H11N2O12P2, charge -3, SMILES O=C1C=CN([C@@H]2O[C@H](COP(=O)([O-])OP(=O)([O-])[O-])[C@@H](O)[C@H]2O)C(=O)N1
- Pseudomonas aeruginosa LPS core precursor 3+KDO2-lipidA (MNXM12799; seedM:cpd17060)
- UDP-alpha-D-galactose (MNXM1104754; chebi:66914), C15H22N2O17P2, charge -2, SMILES O=C1C=CN([C@@H]2O[C@H](COP(=O)([O-])OP(=O)([O-])O[C@H]3O[C@H](CO)[C@H](O)[C@H](O)[C@H]3O)[C@@H](O)[C@H]2O)C(=O)N1
- Pseudomonas aeruginosa LPS core precursor 2+KDO2-lipidA (MNXM21386; seedM:cpd17059)

The same reaction in each source database:
- ModelSEED rxn13866 (alpha 1,3-glucosyltransferase; PA_CORE3s): UDP-galactose + H+ + Pseudomonas aeruginosa LPS core precursor 2+KDO2-lipidA = UDP + Pseudomonas aeruginosa LPS core precursor 3+KDO2-lipidA
